Automatic matches of the figure's words to Homo sapiens gene names (unchecked): PDK1, BAD, TSC2, TSC1, MTOR
Automatic matches of the figure's words to Mus musculus gene names (unchecked): Pdk1, Bad, Tsc2, Tsc1, Mtor

Caption: The PI3K/Akt pathway can be activated in different ways, as for example by G-protein coupled receptors (GPCRs), integrin or cytokine receptors and it represents a mediator between ECM and fibroblasts’ cell cycle. In this figure, PI3K-dependent phosphorylation and activation of Akt is represented, which in turn leads to enhanced proliferation and cell survival. Furthermore, apoptosis is regulated, and vasodilatation is promoted.
Paper: Mechanotransduction in Wound Healing and Fibrosis. Britta Kuehlmann, et al. J Clin Med. 2020 May;9(5):1423. PMC7290354, F5
Pathway figure: PI3K/Akt pathway can be activated in different ways, as for example by G-protein coupled receptors (GPCRs), integrin or cytokine receptors and it represents a mediator between ECM and fibroblasts’ cell cycle
